Data on one enzyme class from the literature (BRENDA) (part 11 of 18)
Reaction: selective cleavage of Arg-/-Thr and then Arg-/-Ile bonds in prothrombin to form thrombin

Ki (continued):
- 0.0000001 mM for N-[4-chloro-2-[(5-chloropyridin-2-yl)carbamoyl]phenyl]-2'-[(dimethylamino)methyl]biphenyl-4-carboxamide (pH and temperature not specified in the publication); Homo sapiens [Pinto 2010]
- 0.0000001 mM for N2-[(6-chlorothieno[2,3-b]pyridin-2-yl)sulfonyl]-N2-[2-oxo-1-[4-(2-oxopyridin-1(2H)-yl)phenyl]piperidin-3-yl]glycinamide; Homo sapiens [Smallheer 2008]
- 0.0000001 mM for octamixaban (pH and temperature not specified in the publication); Homo sapiens [Pinto 2010]
- 0.0000001 mM for ZK-807191 (pH and temperature not specified in the publication); Homo sapiens [Pinto 2010]
- 0.00000011 mM for 1-(4-methoxyphenyl)-3-(methylsulfonyl)-6-(4-[1-[(2-oxopyrrolidin-1-yl)methyl]cyclopropyl]phenyl)-1,4,5,6-tetrahydro-7H-pyrazolo[3,4-c]pyridin-7-one; Homo sapiens [Qiao 2009]
- 0.00000011 mM for 6-chloro-N-[1-[2-fluoro-4-(2-oxopyridin-1(2H)-yl)phenyl]-2-oxopiperidin-3-yl]naphthalene-2-sulfonamide; Homo sapiens [Smallheer 2008]
- 0.00000011 mM for tissue factor pathway inhibitor (recombinant wild-type enzyme, 22°C); Homo sapiens [Manithody 2002]
- 0.00000012 mM for methyl 4'-[1-[2-[(aminooxy)sulfinyl]-4-methoxyphenyl]-7-oxo-3-(trifluoromethyl)-1,4,5,7-tetrahydro-6H-pyrazolo[3,4-c]pyridin-6-yl]biphenyl-2-sulfinate; Homo sapiens [Pinto 2006]
- 0.00000012 mM for N-(5-chloropyridin-2-yl)-2-[[4-(N,N-dimethylcarbamimidoyl)benzoyl]amino]-5-methoxybenzamide (pH and temperature not specified in the publication); Homo sapiens [Pinto 2010]
- 0.00000013 mM for 2-[N2-(benzylsulfonyl)-D-arginylglycyl-L-arginyl]-1,3-thiazole (pH and temperature not specified in the publication); Homo sapiens [Pinto 2010]
- 0.00000013 mM for apixaban (25°C); Rattus norvegicus [Wong 2008b]
- 0.00000013 mM for N-[(6-chlorothieno[2,3-b]pyridin-2-yl)sulfonyl]-N-[2-oxo-1-[4-(2-oxopyridin-1(2H)-yl)phenyl]piperidin-3-yl]glycine; Homo sapiens [Smallheer 2008]
- 0.00000013 mM for N2-[(6-chlorothieno[2,3-b]pyridin-2-yl)sulfonyl]-N-[2-(dimethylamino)ethyl]-N2-[1-[2-fluoro-4-(2-oxopyridin-1(2H)-yl)phenyl]-2-oxopiperidin-3-yl]-N-methylglycinamide; Homo sapiens [Smallheer 2008]
- 0.00000014 mM for tissue factor pathway inhibitor (recombinant mutant R143A, 22°C); Homo sapiens [Manithody 2002]
- 0.00000015 mM for 1-[3-(aminomethyl)phenyl]-N-[3-fluoro-2'-(methylsulfonyl)-[1,1'-biphenyl]-4-yl]-3-(trifluoromethyl)-1H-pyrazole-5-carboxamide; Homo sapiens [Pinto 2001]
- 0.00000015 mM for 1-[3-(aminomethyl)phenyl]-N-[3-fluoro-2'-(methylsulfonyl)biphenyl-4-yl]-3-(trifluoromethyl)-1H-pyrazole-5-carboxamide (pH and temperature not specified in the publication); Homo sapiens [Pinto 2010]
- 0.00000015 mM for 3-(3-carbamimidoyl-phenyl)-isoxazole-4-carboxylic acid (2'-sulfamoyl-biphenyl-4-yl)-amide; Homo sapiens [Pinto 2001]
- 0.00000015 mM for 3-(3-carbamimidoylphenyl)-N-(2'-sulfamoylbiphenyl-4-yl)-1,2-oxazole-4-carboxamide (pH and temperature not specified in the publication); Homo sapiens [Pinto 2010]
- 0.00000015 mM for DPC423; Homo sapiens [Fevig 2006, Quan 2010]
- 0.00000015 mM for tissue factor pathway inhibitor (native wild-type enzyme, 22°C); Homo sapiens [Manithody 2002]
- 0.00000016 mM for 1-(3-[amino(imino)methyl]phenyl)-N-[2'-(aminosulfonyl)-[1,1'-biphenyl]-4-yl]-3-methyl-1H-pyrazole-5-carboxamide trifluoro acetic acid salt; Homo sapiens [Pinto 2001]
- 0.00000016 mM for 3-(4-(5-[(2R,6S)-2,6-dimethylpiperidin-1-yl]pentyl)-3-oxo-3,4-dihydro-2H-1,4-benzoxazin-2-yl)-4-hydroxybenzenecarboximidamide; Homo sapiens [Willardsen 2004]
- 0.00000017 mM for 1-(3-amino-1,2-benzoxazol-5-yl)-6-[2'-[(dimethylamino)methyl]biphenyl-4-yl]-5-methyl-3-(trifluoromethyl)-1,6-dihydro-7H-pyrazolo[4,3-d]pyrimidin-7-one (pH and temperature not specified in the publication); Homo sapiens [Pinto 2010]
- 0.00000017 mM for apixaban (25°C); Canis lupus familiaris [Wong 2008b]
- 0.00000017 mM for PD0313052 (prothrombinase, substrate: FS-2765); Homo sapiens [Gould 2005]
- 0.00000018 mM for 3-[6-[2'-[(dimethylamino)methyl]biphenyl-4-yl]-7-oxo-3-(trifluoromethyl)-4,5,6,7-tetrahydro-1H-pyrazolo[3,4-c]pyridin-1-yl]benzamide; Homo sapiens [Pinto 2006]
- 0.00000018 mM for 3-[6-[2'-[(dimethylamino)methyl]biphenyl-4-yl]-7-oxo-3-(trifluoromethyl)-4,5,6,7-tetrahydro-1H-pyrazolo[3,4-c]pyridin-1-yl]benzamide (pH and temperature not specified in the publication); Homo sapiens [Pinto 2010]
- 0.00000018 mM for methyl 4'-[1-(2-carbamoyl-4-methoxyphenyl)-7-oxo-3-(trifluoromethyl)-1,4,5,7-tetrahydro-6H-pyrazolo[3,4-c]pyridin-6-yl]biphenyl-2-sulfinate; Homo sapiens [Pinto 2006]
- 0.00000018 mM for methyl 4'-[1-(4-methoxyphenyl)-7-oxo-3-(trifluoromethyl)-1,4,5,7-tetrahydro-6H-pyrazolo[3,4-c]pyridin-6-yl]biphenyl-2-sulfinate; Homo sapiens [Pinto 2006]
- 0.00000018 mM for razaxaban; Homo sapiens [Pinto 2006]
- 0.00000019 mM for 1-(3-amino-1,2-benzoxazol-5-yl)-N-(4-[2-[(dimethylamino)methyl]-1H-imidazol-1-yl]-2-fluorophenyl)-3-(trifluoromethyl)-1H-pyrazole-5-carboxamide (pH and temperature not specified in the publication); Homo sapiens [Pinto 2010]
- 0.00000019 mM for razaxaban; Homo sapiens [Fevig 2006, Quan 2010]
- 0.0000002 mM for (E)-2-(5-chlorothiophen-2-yl)-N-[1-(4-[2-[(dimethylamino)methyl]-1H-imidazol-1-yl]-2-fluorophenyl)-2-oxopyrrolidin-3-yl]ethenesulfonamide (pH and temperature not specified in the publication); Homo sapiens [Pinto 2010]
- 0.0000002 mM for (E)-2-(5-chlorothiophen-2-yl)-N-[1-[3-fluoro-2'-(methylsulfonyl)biphenyl-4-yl]-2-oxopyrrolidin-3-yl]ethenesulfonamide (pH and temperature not specified in the publication); Homo sapiens [Pinto 2010]
- 0.0000002 mM for methyl 4'-[1-(2-amino-4-methoxyphenyl)-7-oxo-3-(trifluoromethyl)-1,4,5,7-tetrahydro-6H-pyrazolo[3,4-c]pyridin-6-yl]biphenyl-2-sulfinate; Homo sapiens [Pinto 2006]
- 0.00000021 mM for N-([1-[4-(3-[[(6-chloronaphthalen-2-yl)sulfonyl](2-methoxy-2-oxoethyl)amino]-2-oxopiperidin-1-yl)-3-fluorophenyl]-1H-imidazol-2-yl]methyl)-2-methoxy-N,N-dimethyl-2-oxoethanaminium; Homo sapiens [Smallheer 2008]
- 0.00000021 mM for tissue factor pathway inhibitor (recombinant mutant R154A, 22°C); Homo sapiens [Manithody 2002]
- 0.00000024 mM for 1-(4-methoxyphenyl)-7-oxo-6-(4-[1-[(2-oxopyrrolidin-1-yl)methyl]cyclopropyl]phenyl)-4,5,6,7-tetrahydro-1H-pyrazolo[3,4-c]pyridine-3-carboxamide; Homo sapiens [Qiao 2009]
- 0.00000024 mM for tissue factor pathway inhibitor (recombinant mutant K147A, 22°C); Homo sapiens [Manithody 2002]
- 0.00000025 mM for 7-oxo-1-[3-(5-oxo-4,5-dihydro-1H-1,2,4-triazol-3-yl)phenyl]-6-[2'-(pyrrolidin-1-ylmethyl)biphenyl-4-yl]-4,5,6,7-tetrahydro-1H-pyrazolo[3,4-c]pyridine-3-carboxamide; Homo sapiens [Quan 2010]
- 0.00000025 mM for PD0313052 (prothrombinase, substrate: prothrombin); Homo sapiens [Gould 2005]
- 0.00000027 mM for 2-(R)-(3-carbamimidoylbenzyl)-3-(R)-[4-(1-oxypyridin-4-yl)benzoylamino]-butyric acid methyl ester (pH 7.5, 37°C); Oryctolagus cuniculus [Chu 2001]
- 0.00000029 mM for 1-(3-[amino(imino)methyl]phenyl)-N-[2'-(aminosulfonyl)-[1,1'-biphenyl]4-yl]-4-bromo-N-methyl-1H-pyrrole-2-carboxamide trifluoroacetic acid salt; Homo sapiens [Pinto 2001]
- 0.00000029 mM for PD0313052 (substrate: FS-2765, factor Xa); Homo sapiens [Gould 2005]
- 0.0000003 mM for (E)-2-(5-chlorothiophen-2-yl)-N-(1-[5-[2-(methylsulfonyl)phenyl]pyridin-2-yl]-2-oxopyrrolidin-3-yl)ethenesulfonamide (pH and temperature not specified in the publication); Homo sapiens [Pinto 2010]
- 0.0000003 mM for 3-chloro-N-[(3S)-1-[1-(methylamino)-2,3-dihydro-1H-inden-5-yl]-2-oxopyrrolidin-3-yl]-1H-indole-6-sulfonamide (pH and temperature not specified in the publication); Homo sapiens [Young 2011]
- 0.0000003-0.0000006 mM for antistasin; Homo sapiens [Leadley 2001b]
- 0.00000032 mM for 3-chloro-N-[2-[(4-chlorophenyl)carbamoyl]-4-methylphenyl]-1-benzothiophene-2-carboxamide (pH and temperature not specified in the publication); Homo sapiens [Pinto 2010]
- 0.00000035 mM for 6-[2'-[(dimethylamino)methyl]biphenyl-4-yl]-1-(4-methoxyphenyl)-3-(trifluoromethyl)-1,4,5,6-tetrahydro-7H-pyrazolo[3,4-c]pyridin-7-one; Homo sapiens [Pinto 2006]
- 0.00000035 mM for N-([1-[4-(3-[[(6-chloronaphthalen-2-yl)sulfonyl]amino]-2-oxopiperidin-1-yl)-3-fluorophenyl]-1H-imidazol-2-yl]methyl)-2-methoxy-N,N-dimethyl-2-oxoethanaminium; Homo sapiens [Smallheer 2008]
- 0.00000036 mM for 2-(3-aminomethyl-phenyl)-5-trifluoromethyl-2H-pyrazole-3-carboxylic acid (3-fluoro-2'-sulfamoyl-biphenyl-4-yl)-amide; Homo sapiens [Pinto 2001]
- 0.00000037 mM for N2-[(6-chlorothieno[2,3-b]pyridin-2-yl)sulfonyl]-N2-[1-[2-fluoro-4-(2-oxopyridin-1(2H)-yl)phenyl]-2-oxopiperidin-3-yl]-N-methylglycinamide; Homo sapiens [Smallheer 2008]
- 0.00000038 mM for 2-(3-aminomethyl-phenyl)-5-trifluoromethyl-2H-pyrazole-3-carboxylic acid (2'-methanesulfonyl-biphenyl-4-yl)-amide; Homo sapiens [Pinto 2001]
- 0.0000004 mM for 1-[3-(5-oxo-4,5-dihydro-1H-1,2,4-triazol-3-yl)phenyl]-6-[2'-(pyrrolidin-1-ylmethyl)biphenyl-4-yl]-3-(trifluoromethyl)-1,4,5,6-tetrahydro-7H-pyrazolo[3,4-c]pyridin-7-one; Homo sapiens [Quan 2010]
- 0.0000004 mM for 2-[6-[3-([[(E)-2-(5-chlorothiophen-2-yl)ethenyl]sulfonyl]amino)-2-oxopyrrolidin-1-yl]pyridin-3-yl]benzenesulfonamide (pH and temperature not specified in the publication); Homo sapiens [Pinto 2010]
- 0.00000043 mM for methyl 4'-[3-([(6-chloronaphthalen-2-yl)sulfonyl][2-[methyl(1-methylpiperidin-4-yl)amino]-2-oxoethyl]amino)-2-oxopiperidin-1-yl]-3'-fluorobiphenyl-2-sulfinate; Homo sapiens [Smallheer 2008]
- 0.00000044 mM for 5-chloro-N-(5-chloropyridin-2-yl)-2-[[4-(N,N-dimethylcarbamimidoyl)benzoyl]amino]benzamide (pH and temperature not specified in the publication); Homo sapiens [Pinto 2010]
- 0.00000046 mM for 1-(3-[amino(imino)methyl]phenyl)-N-[2'-(fluoro)-[1,1'-biphenyl]-4-yl]-3-methyl-1H-pyrazole-5-carboxamide; Homo sapiens [Pinto 2001]
- 0.00000048 mM for 2-(3-aminomethyl-phenyl)-5-methyl-2H-pyrazole-3-carboxylic acid (3-fluoro-2'-methanesulfonyl-biphenyl-4-yl)-amide; Homo sapiens [Pinto 2001]
- 0.0000005 mM for 2-(1-[(2S)-3-[(6-chloronaphthalen-2-yl)sulfonyl]-2-hydroxypropanoyl]piperidin-4-yl)-5-methyl-1,2-dihydro-3H-imidazo[1,5-c]imidazol-3-one (pH and temperature not specified in the publication); Homo sapiens [Pinto 2010]
- 0.0000005 mM for tick anticoagulant peptide; Homo sapiens [Leadley 2001b]
- 0.00000051 mM for 5-chloro-N-[(1R,2S)-2-([4-[1-(pyrrolidin-1-ylmethyl)cyclopropyl]benzoyl]amino)cyclopentyl]thiophene-2-carboxamide (pH and temperature not specified in the publication); Homo sapiens [Pinto 2010]
- 0.00000052 mM for 2-(R)-(3-carbamimidoylbenzyl)-3-(R)-[4-(1-oxypyridin-4-yl)benzoylamino]-butyric acid methyl ester (pH 7.5, 37°C); Homo sapiens [Chu 2001]
- 0.00000055 mM for (4S,5S)-3-(3-carbamimidoylphenyl)-5-(methoxymethyl)-N-(2'-sulfamoylbiphenyl-4-yl)-4,5-dihydro-1,2-oxazole-4-carboxamide (pH and temperature not specified in the publication); Homo sapiens [Pinto 2010]
- 0.00000056 mM for N-(5-chloropyridin-2-yl)-N'-[(1S,2R,4S)-4-(dimethylcarbamoyl)-2-[[(5-methyl-4,5,6,7-tetrahydro[1,3]thiazolo[5,4-c]pyridin-2-yl)carbonyl]amino]cyclohexyl]ethanediamide (pH and temperature not specified in the publication); Homo sapiens [Pinto 2010]
- 0.000000561 mM for N-(5-chloropyridin-2-yl)-N'-[(1S,2R,4S)-4-(N,N-dimethylcarbamoyl)-2-(5-methyl-4,5,6,7-tetrahydrothiazolo[5,4-c]pyridine-2-carboxamido)-cyclohexyl]ethanediamine 4-toluenesulfonate monohydrate (pH 7.4, 30°C); Homo sapiens [Furugohri 2008]
- 0.0000006 mM for (E)-2-(5-chlorothiophen-2-yl)-N-[(3S)-1-(5-fluoro-1,2,3,4-tetrahydroisoquinolin-6-yl)-2-oxopyrrolidin-3-yl]ethenesulfonamide (pH and temperature not specified in the publication); Homo sapiens [Watson 2011]
- 0.0000006 mM for (E)-2-(5-chlorothiophen-2-yl)-N-[(3S)-2-oxo-1-(1,2,3,4-tetrahydroisoquinolin-6-yl)pyrrolidin-3-yl]ethenesulfonamide (pH and temperature not specified in the publication); Homo sapiens [Watson 2011]
- 0.0000006 mM for 5-chloro-N-(5-chloropyridin-2-yl)-2-[(4-[[ethanimidoyl(methyl)amino]methyl]benzoyl)amino]benzamide (pH and temperature not specified in the publication); Homo sapiens [Pinto 2010]
- 0.0000006 mM for 6-chloro-N-[1-(4-[2-[(dimethylamino)methyl]-1H-imidazol-1-yl]-2-fluorophenyl)-2-oxopyrrolidin-3-yl]naphthalene-2-sulfonamide (pH and temperature not specified in the publication); Homo sapiens [Pinto 2010]
- 0.0000007 mM for 3-chloro-N-[(1R)-2-(1'-methyl-4,4'-bipiperidin-1-yl)-2-oxo-1-phenylethyl]-1H-indole-6-carboxamide (pH and temperature not specified in the publication); Homo sapiens [Pinto 2010]
- 0.0000007 mM for N-[4-(N,N-dimethylcarbamimidoyl)-2-fluorophenyl]-1-(3-fluoronaphthalen-2-yl)-3-(trifluoromethyl)-1H-pyrazole-5-carboxamide (pH and temperature not specified in the publication); Homo sapiens [Pinto 2010]
- 0.0000007 mM for recombinant tick saliva anticoagulant protein (wild type enzyme, at pH 7.5 and 25°C); Homo sapiens [Verhoef 2017]
- 0.0000007 mM for RPR131247 (with respect to factor Xa); Homo sapiens [Maignan 2000]
- 0.00000071 mM for methyl 4'-(3-[[(6-chloronaphthalen-2-yl)sulfonyl][2-(4-methylpiperazin-1-yl)-2-oxoethyl]amino]-2-oxopiperidin-1-yl)-3'-fluorobiphenyl-2-sulfinate; Homo sapiens [Smallheer 2008]
- 0.000000715 mM for N-(5-chloropyridin-2-yl)-N'-[(1S,2R,4S)-4-(N,N-dimethylcarbamoyl)-2-(5-methyl-4,5,6,7-tetrahydrothiazolo[5,4-c]pyridine-2-carboxamido)-cyclohexyl]ethanediamine 4-toluenesulfonate monohydrate (pH 7.4, 30°C); Oryctolagus cuniculus [Furugohri 2008]
- 0.00000072 mM for 3-[6-(2'-[[(3R)-3-hydroxypyrrolidin-1-yl]methyl]biphenyl-4-yl)-7-oxo-3-(trifluoromethyl)-4,5,6,7-tetrahydro-1H-pyrazolo[3,4-c]pyridin-1-yl]benzamide; Homo sapiens [Pinto 2006]
- 0.00000074 mM for 6-[3-fluoro-2'-(pyrrolidin-1-ylmethyl)biphenyl-4-yl]-1-(4-methoxyphenyl)-7-oxo-6,7-dihydro-1H-pyrazolo[4,3-d]pyrimidine-3-carboxamide; Homo sapiens [Fevig 2006]
- 0.00000074 mM for methyl 4'-[1-[2-[(aminooxy)sulfinyl]phenyl]-7-oxo-3-(trifluoromethyl)-1,4,5,7-tetrahydro-6H-pyrazolo[3,4-c]pyridin-6-yl]biphenyl-2-sulfinate; Homo sapiens [Pinto 2006]
- 0.00000076 mM for (R)-6-(2'-((3-hydroxypyrrolidin-1-yl)methyl)-[1,1'-biphenyl]-4-yl)-1-(4-methoxyphenyl)-3-(trifluoromethyl)-5,6-dihydro-1H-pyrazolo[3,4-c]pyridin-7(4H)-one; Homo sapiens [Pinto 2006]
- 0.00000076 mM for 3-chloro-N-[(1R,2S)-2-[[4-(2-oxopyridin-1(2H)-yl)benzoyl]amino]cyclohexyl]-1H-indole-6-carboxamide (pH and temperature not specified in the publication); Homo sapiens [Pinto 2010]
- 0.0000008 mM for 1-(3-[amino(imino)methyl]phenyl)-N-[2'-(aminosulfonyl)-[1,1'-biphenyl]4-yl]-N-methyl-1H-pyrrole-2-carboxamide trifluoroacetic acid salt; Homo sapiens [Pinto 2001]
- 0.0000008 mM for 1-[(4-aminoquinazolin-7-yl)methyl]-4-[(6-chloro-1-benzothiophen-2-yl)sulfonyl]piperazin-2-one (pH and temperature not specified in the publication); Homo sapiens [Pinto 2010]
- 0.0000008 mM for 3-(4-[5-((2S,6R)-2,6-dimethylpiperidin-1-yl)pentyl]-3-oxo-3,4-dihydroquinoxolin-2-yl)benzamidine; Homo sapiens [Willardsen 2004]
- 0.0000008 mM for 3-chloro-N-[(3S)-2-oxo-1-(2,3,4,5-tetrahydro-1H-2-benzazepin-7-yl)pyrrolidin-3-yl]-1H-indole-6-sulfonamide (pH and temperature not specified in the publication); Homo sapiens [Watson 2011]
- 0.0000008 mM for 4-(4-amino-quinazolin-7-ylmethyl)-1-(6-chloro-benzo[b]thiophene-2-sulfonyl)-piperazin-2-one; Homo sapiens [Choi-Sledeski 2003]
- 0.0000008 mM for 6-chloro-N-[(3S)-1-(6-fluoro-2,3,4,5-tetrahydro-1H-2-benzazepin-7-yl)-2-oxopyrrolidin-3-yl]naphthalene-2-sulfonamide (pH and temperature not specified in the publication); Homo sapiens [Watson 2011]
- 0.0000008 mM for 6-chloro-N-[(3S)-2-oxo-1-(2,3,4,5-tetrahydro-1H-2-benzazepin-7-yl)pyrrolidin-3-yl]naphthalene-2-sulfonamide (pH and temperature not specified in the publication); Homo sapiens [Watson 2011]
- 0.00000082 mM for methyl 2-[6-[2'-[(dimethylamino)methyl]biphenyl-4-yl]-7-oxo-3-(trifluoromethyl)-4,5,6,7-tetrahydro-1H-pyrazolo[3,4-c]pyridin-1-yl]benzenesulfinate; Homo sapiens [Pinto 2006]
- 0.00000084 mM for 6-(2'-[[(3R)-3-hydroxypyrrolidin-1-yl]methyl]biphenyl-4-yl)-1-[3-(5-oxo-4,5-dihydro-1H-1,2,4-triazol-3-yl)phenyl]-3-(trifluoromethyl)-1,4,5,6-tetrahydro-7H-pyrazolo[3,4-c]pyridin-7-one; Homo sapiens [Quan 2010]
- 0.00000084 mM for methyl 4'-(3-[[(6-chloronaphthalen-2-yl)sulfonyl](2-[[2-(dimethylamino)ethyl](methyl)amino]-2-oxoethyl)amino]-2-oxopiperidin-1-yl)-3'-fluorobiphenyl-2-sulfinate; Homo sapiens [Smallheer 2008]
- 0.00000088 mM for methyl N-[(6-chloronaphthalen-2-yl)sulfonyl]-N-[1-[3-fluoro-2'-(methoxysulfinyl)biphenyl-4-yl]-2-oxopiperidin-3-yl]glycinate; Homo sapiens [Smallheer 2008]
- 0.00000089 mM for 2-(3-aminomethyl-phenyl)-5-methyl-2H-pyrazole-3-carboxylic acid (2'-methanesulfonyl-biphenyl-4-yl)-amide; Homo sapiens [Pinto 2001]
- 0.0000009 mM for 3-methyl-N-[(1R)-2-(1'-methyl-4,4'-bipiperidin-1-yl)-2-oxo-1-phenylethyl]-1H-indole-6-carboxamide (pH and temperature not specified in the publication); Homo sapiens [Pinto 2010]
- 0.0000009 mM for RPR128515; Homo sapiens [Maignan 2000]
- 0.0000009 mM for RPR128515 (with respect to factor Xa); Homo sapiens [Maignan 2000]
- 0.00000091 mM for 1-[2-(aminomethyl)phenyl]-N-(3-fluoro-2'-sulfamoylbiphenyl-4-yl)-3-(trifluoromethyl)-1H-pyrazole-5-carboxamide (pH and temperature not specified in the publication); Homo sapiens [Pinto 2010]
- 0.00000091 mM for 2-(3-aminomethyl-phenyl)-5-trifluoromethyl-2H-pyrazole-3-carboxylic acid (2'-sulfamoyl-biphenyl-4-yl)-amide; Homo sapiens [Pinto 2001]
- 0.00000097 mM for 1-[1-(3-amino-1,2-benzoxazol-5-yl)-3-(trifluoromethyl)-1H-pyrazol-5-yl]-2-(4-[2-[(dimethylamino)methyl]-1H-imidazol-1-yl]phenyl)ethanone (pH and temperature not specified in the publication); Homo sapiens [Pinto 2010]
- 0.000001 mM for (E)-2-(5-chlorothiophen-2-yl)-N-[(3S)-1-(2-methyl-1,2,3,4-tetrahydroisoquinolin-6-yl)-2-oxopyrrolidin-3-yl]ethenesulfonamide (pH and temperature not specified in the publication); Homo sapiens [Watson 2011]
- 0.000001 mM for (E)-2-(5-chlorothiophen-2-yl)-N-[(3S)-2-oxo-1-(2,3,4,5-tetrahydro-1H-2-benzazepin-7-yl)pyrrolidin-3-yl]ethenesulfonamide (pH and temperature not specified in the publication); Homo sapiens [Watson 2011]
- 0.000001 mM for 1-[2-[(5-chloropyridin-2-yl)amino]-2-oxoethyl]-N-[1-(propan-2-yl)piperidin-4-yl]-1H-indole-2-carboxamide (pH and temperature not specified in the publication); Homo sapiens [Pinto 2010]
- 0.000001 mM for 3-chloro-N-[(3S)-1-(7-fluoro-1,2,3,4-tetrahydroisoquinolin-6-yl)-2-oxopyrrolidin-3-yl]-1H-indole-6-sulfonamide (pH and temperature not specified in the publication); Homo sapiens [Watson 2011]
- 0.000001 mM for 3-chloro-N-[(3S)-1-[1-(dimethylamino)-2,3-dihydro-1H-inden-5-yl]-2-oxopyrrolidin-3-yl]-1H-indole-6-sulfonamide (pH and temperature not specified in the publication); Homo sapiens [Young 2011]
- 0.000001 mM for 3-chloro-N-[(3S)-2-oxo-1-(1,2,3,4-tetrahydroisoquinolin-6-yl)pyrrolidin-3-yl]-1H-indole-6-sulfonamide (pH and temperature not specified in the publication); Homo sapiens [Watson 2011]
- 0.000001 mM for 6-chloro-N-[(3S)-2-oxo-1-(1,2,3,4-tetrahydroisoquinolin-6-yl)pyrrolidin-3-yl]naphthalene-2-sulfonamide (pH and temperature not specified in the publication); Homo sapiens [Watson 2011]
- 0.000001 mM for N-[(6-chloronaphthalen-2-yl)sulfonyl]-N-[1-[3-fluoro-2'-(methoxysulfinyl)biphenyl-4-yl]-2-oxopiperidin-3-yl]glycine; Homo sapiens [Smallheer 2008]
- 0.0000011 mM for 1-(4-methoxyphenyl)-7-oxo-6-[2'-(pyrrolidin-1-ylmethyl)biphenyl-4-yl]-6,7-dihydro-1H-pyrazolo[4,3-d]pyrimidine-3-carboxamide; Homo sapiens [Fevig 2006]
- 0.0000011 mM for 1-(4-methoxyphenyl)-7-oxo-6-[2'-(pyrrolidin-1-ylmethyl)biphenyl-4-yl]-6,7-dihydro-1H-pyrazolo[4,3-d]pyrimidine-3-carboxamide (pH and temperature not specified in the publication); Homo sapiens [Pinto 2010]
- 0.0000011 mM for 4-[[(1E)-2-(5-chloro-2-thienyl)ethenyl]sulfonyl]-1-(1H-pyrrolo[3,2-c]pyridin-2-ylmethyl)-piperazin-2-one; Homo sapiens [Choi-Sledeski 2003]
- 0.0000011 mM for 4-[[(E)-2-(5-chlorothiophen-2-yl)ethenyl]sulfonyl]-1-(1H-pyrrolo[3,2-c]pyridin-2-ylmethyl)piperazin-2-one (pH and temperature not specified in the publication); Homo sapiens [Pinto 2010]
- 0.0000011 mM for 6-[2'-[(dimethylamino)methyl]biphenyl-4-yl]-1-[3-(5-oxo-4,5-dihydro-1H-1,2,4-triazol-3-yl)phenyl]-3-(trifluoromethyl)-1,4,5,6-tetrahydro-7H-pyrazolo[3,4-c]pyridin-7-one; Homo sapiens [Quan 2010]
- 0.0000011 mM for methyl 4'-(3-[[(6-chloronaphthalen-2-yl)sulfonyl](2-[[2-(diethylamino)ethyl](methyl)amino]-2-oxoethyl)amino]-2-oxopiperidin-1-yl)-3'-fluorobiphenyl-2-sulfinate; Homo sapiens [Smallheer 2008]
- 0.0000011 mM for RPR209685; Homo sapiens [Maignan 2000]
- 0.0000012 mM for 1-[2-[(aminooxy)sulfinyl]phenyl]-6-(2'-[[(3R)-3-hydroxypyrrolidin-1-yl]methyl]biphenyl-4-yl)-3-(trifluoromethyl)-1,4,5,6-tetrahydro-7H-pyrazolo[3,4-c]pyridin-7-one; Homo sapiens [Pinto 2006]
- 0.0000012 mM for 6-[2'-[(aminooxy)sulfinyl]-3-fluorobiphenyl-4-yl]-1-(4-methoxyphenyl)-7-oxo-4,5,6,7-tetrahydro-1H-pyrazolo[4,3-d]pyrimidine-3-carboxamide; Homo sapiens [Fevig 2006]
- 0.0000012 mM for 6-[2'-[(dimethylamino)methyl]biphenyl-4-yl]-1-[3-(iminomethyl)phenyl]-3-(trifluoromethyl)-1,4,5,6-tetrahydro-7H-pyrazolo[3,4-c]pyridin-7-one; Homo sapiens [Pinto 2006]
- 0.0000012 mM for 7'-[(6-chloronaphthalen-2-yl)sulfonyl]-8a'-(hydroxymethyl)-1-(pyridin-4-yl)tetrahydro-5'H-spiro[piperidine-4,2'-[1,3]thiazolo[3,2-a]pyrazin]-5'-one (pH and temperature not specified in the publication); Homo sapiens [Pinto 2010]
- 0.0000013 mM for ([(7-carbamimidoylnaphthalen-2-yl)methyl][4-[(1-ethanimidoylpiperidin-4-yl)oxy]phenyl]sulfamoyl)acetic acid (pH and temperature not specified in the publication); Homo sapiens [Pinto 2010]
- 0.0000013 mM for (E)-2-(5-chlorothiophen-2-yl)-N-[(3S)-1-(6-fluoro-2,3,4,5-tetrahydro-1H-2-benzazepin-7-yl)-2-oxopyrrolidin-3-yl]ethenesulfonamide (pH and temperature not specified in the publication); Homo sapiens [Watson 2011]
- 0.0000013 mM for 1-(3-[amino(imino)methyl]phenyl)-N-[2'-[1,1'-biphenyl]-4-yl]-3-methyl-1H-pyrazole-5-carboxamide; Homo sapiens [Pinto 2001]
- 0.0000013 mM for 4-(3-(aminoiminomethyl)phenyl)-1-(6-chloro-benzo[b]thiophene-2-sulfonyl)-piperazin-2-one; Homo sapiens [Choi-Sledeski 2003]
- 0.0000013 mM for 5-chloro-N-(5-chloropyridin-2-yl)-2-([4-[(dimethylamino)methyl]benzoyl]amino)benzamide (pH and temperature not specified in the publication); Homo sapiens [Pinto 2010]
- 0.0000013 mM for 6-chloro-N-[(3S)-1-(5-fluoro-1,2,3,4-tetrahydroisoquinolin-6-yl)-2-oxopyrrolidin-3-yl]naphthalene-2-sulfonamide (pH and temperature not specified in the publication); Homo sapiens [Watson 2011]
- 0.0000013 mM for methyl (2R,3R)-2-(3-carbamimidoylbenzyl)-3-{[(3',4'-dimethoxybiphenyl-4-yl)carbonyl]amino}butanoate trifluoroacetate (37°C); Homo sapiens [Heran 2000]
- 0.0000013 mM for RPR200095; Homo sapiens [Maignan 2000]
- 0.0000014 mM for 1-(4-methoxyphenyl)-5-methyl-6-[2'-(pyrrolidin-1-ylmethyl)biphenyl-4-yl]-3-(1H-tetrazol-1-ylmethyl)-1,6-dihydro-7H-pyrazolo[4,3-d]pyrimidin-7-one; Homo sapiens [Fevig 2006]
- 0.00000141 mM for 2-(R)-(3-carbamimidoylbenzyl)-3-(R)-[4-(1-oxypyridin-4-yl)benzoylamino]-butyric acid methyl ester (pH 7.5, 37°C); Canis lupus familiaris [Chu 2001]
- 0.0000015 mM for 1-(6-chloronaphthalen-2-yl)-N-[2'-[(dimethylamino)methyl]-3-fluorobiphenyl-4-yl]-3-methyl-1H-pyrazole-5-carboxamide (pH and temperature not specified in the publication); Homo sapiens [Pinto 2010]
- 0.0000015 mM for 5-chloro-N-(5-chloropyridin-2-yl)-2-([4-[(2-imino-1,3-oxazolidin-3-yl)methyl]benzoyl]amino)benzamide (pH and temperature not specified in the publication); Homo sapiens [Pinto 2010]
- 0.0000015 mM for 6-(2'-[[(3R)-3-hydroxypyrrolidin-1-yl]methyl]biphenyl-4-yl)-1-(4-methoxyphenyl)-7-oxo-6,7-dihydro-1H-pyrazolo[4,3-d]pyrimidine-3-carboxamide; Homo sapiens [Fevig 2006]
- 0.0000016 mM for 2-(3-aminomethyl-phenyl)-5-methyl-2H-pyrazole-3-carboxylic acid (3-fluoro-2'-sulfamoyl-biphenyl-4-yl)-amide; Homo sapiens [Pinto 2001]
- 0.00000162 mM for TFPIalpha (wild type enzyme, at pH 7.5 and 25°C); Homo sapiens [Verhoef 2017]
- 0.0000017 mM for (3-[[(3-carbamimidoylphenyl)(2-[[4-(1-ethanimidoylpiperidin-4-yl)phenyl]amino]-2-oxoethyl)amino]methyl]phenoxy)acetic acid (pH and temperature not specified in the publication); Homo sapiens [Pinto 2010]
- 0.0000017 mM for 3-(iminomethyl)-1-(4-methoxyphenyl)-6-[2'-(pyrrolidin-1-ylmethyl)biphenyl-4-yl]-1,6-dihydro-7H-pyrazolo[4,3-d]pyrimidin-7-one; Homo sapiens [Fevig 2006]
- 0.0000017 mM for 6-[2'-[(aminooxy)sulfinyl]-3-fluorobiphenyl-4-yl]-1-(4-methoxyphenyl)-7-oxo-4,5,6,7-tetrahydro-1H-pyrazolo[4,3-d]pyrimidine-3-carboxamide; Homo sapiens [Fevig 2006]
- 0.0000017 mM for N2-[(6-chloronaphthalen-2-yl)sulfonyl]-N-[2-(dimethylamino)ethyl]-N2-[1-[2-fluoro-4-(2-oxopiperidin-1-yl)phenyl]-2-oxopiperidin-3-yl]-N-methylglycinamide; Homo sapiens [Smallheer 2008]
- 0.0000018 mM for 1-(4-methoxyphenyl)-4-methyl-6-[2'-(pyrrolidin-1-ylmethyl)biphenyl-4-yl]-3-(trifluoromethyl)-1,6-dihydro-7H-pyrazolo[3,4-d]pyridazin-7-one; Homo sapiens [Fevig 2006]
- 0.0000018 mM for 6-[2'-[(aminooxy)sulfinyl]biphenyl-4-yl]-1-(4-methoxyphenyl)-7-oxo-4,5,6,7-tetrahydro-1H-pyrazolo[4,3-d]pyrimidine-3-carboxamide; Homo sapiens [Fevig 2006]
- 0.0000018 mM for 6-[2'-[(dimethylamino)methyl]biphenyl-4-yl]-3-(iminomethyl)-1-(4-methoxyphenyl)-5-methyl-1,6-dihydro-7H-pyrazolo[4,3-d]pyrimidin-7-one; Homo sapiens [Fevig 2006]
- 0.0000018 mM for RPR208707 (with respect to factor Xa); Homo sapiens [Maignan 2000]
- 0.0000019 mM for 4-[(5-chloro-1H-indol-2-yl)sulfonyl]-1-(1H-pyrrolo[3,2-c]pyridin-2-ylmethyl)piperazin-2-one (pH and temperature not specified in the publication); Homo sapiens [Pinto 2010]
- 0.0000019 mM for 6-[2'-[(aminooxy)sulfinyl]biphenyl-4-yl]-3-(iminomethyl)-1-(4-methoxyphenyl)-1,4,5,6-tetrahydro-7H-pyrazolo[4,3-d]pyrimidin-7-one; Homo sapiens [Fevig 2006]
- 0.000002 mM for (E)-2-(5-chlorothiophen-2-yl)-N-[(3S)-1-(7-fluoro-1,2,3,4-tetrahydroisoquinolin-6-yl)-2-oxopyrrolidin-3-yl]ethenesulfonamide (pH and temperature not specified in the publication); Homo sapiens [Watson 2011]
- 0.000002 mM for 1-(3-aminophenyl)-6-[2'-[(dimethylamino)methyl]biphenyl-4-yl]-3-(trifluoromethyl)-1,4,5,6-tetrahydro-7H-pyrazolo[3,4-c]pyridin-7-one; Homo sapiens [Pinto 2006]
- 0.000002 mM for 2-(1-[3-[(6-chloronaphthalen-2-yl)sulfonyl]propanoyl]piperidin-4-yl)-5-methyl-1,2-dihydro-3H-imidazo[1,5-c]imidazol-3-one (pH and temperature not specified in the publication); Homo sapiens [Pinto 2010]
- 0.000002 mM for 3-amino-4-chloro-N-[(1R)-2-[4-[4-fluoro-2-(methylsulfonyl)phenyl]piperazin-1-yl]-2-oxo-1-phenylethyl]benzamide (pH and temperature not specified in the publication); Homo sapiens [Pinto 2010]
- 0.000002 mM for 3-chloro-N-[(3S)-1-(5-fluoro-1,2,3,4-tetrahydroisoquinolin-6-yl)-2-oxopyrrolidin-3-yl]-1H-indole-6-sulfonamide (pH and temperature not specified in the publication); Homo sapiens [Watson 2011]
- 0.000002 mM for 3-chloro-N-[(3S)-2-oxo-1-[4-(pyrrolidin-2-yl)phenyl]pyrrolidin-3-yl]-1H-indole-6-sulfonamide (pH and temperature not specified in the publication); Homo sapiens [Young 2011]
- 0.000002 mM for 6-(4-[2-[(dimethylamino)methyl]-1H-imidazol-1-yl]phenyl)-1-[3-(5-oxo-4,5-dihydro-1H-1,2,4-triazol-3-yl)phenyl]-3-(trifluoromethyl)-1,4,5,6-tetrahydro-7H-pyrazolo[3,4-c]pyridin-7-one; Homo sapiens [Quan 2010]
- 0.000002 mM for 6-chloro-N-[(3S)-1-[(1R)-1-(dimethylamino)-2,3-dihydro-1H-inden-5-yl]-2-oxopyrrolidin-3-yl]naphthalene-2-sulfonamide (pH and temperature not specified in the publication); Homo sapiens [Young 2011]
- 0.000002 mM for 6-chloro-N-[(3S)-1-[(1S)-1-(methylamino)-2,3-dihydro-1H-inden-5-yl]-2-oxopyrrolidin-3-yl]naphthalene-2-sulfonamide (pH and temperature not specified in the publication); Homo sapiens [Young 2011]
- 0.000002 mM for 6-chloro-N-[(3S)-1-[2-fluoro-4-[(1S)-1-(methylamino)ethyl]phenyl]-2-oxopyrrolidin-3-yl]naphthalene-2-sulfonamide (pH and temperature not specified in the publication); Homo sapiens [Watson 2011]
- 0.000002 mM for 6-chloro-N-[(3S)-2-oxo-1-[4-(pyrrolidin-2-yl)phenyl]pyrrolidin-3-yl]naphthalene-2-sulfonamide (pH and temperature not specified in the publication); Homo sapiens [Young 2011]
- 0.000002 mM for 6-chloro-N-[(3S)-2-oxo-1-[4-[(2R)-pyrrolidin-2-yl]phenyl]pyrrolidin-3-yl]naphthalene-2-sulfonamide (pH and temperature not specified in the publication); Homo sapiens [Young 2011]
- 0.000002 mM for methyl 4'-[1-(2-carbamoylphenyl)-7-oxo-3-(trifluoromethyl)-1,4,5,7-tetrahydro-6H-pyrazolo[3,4-c]pyridin-6-yl]biphenyl-2-sulfinate; Homo sapiens [Pinto 2006]
- 0.0000021 mM for 3-(1H-imidazol-1-ylmethyl)-1-(4-methoxyphenyl)-5-methyl-6-[2'-(pyrrolidin-1-ylmethyl)biphenyl-4-yl]-1,6-dihydro-7H-pyrazolo[4,3-d]pyrimidin-7-one; Homo sapiens [Fevig 2006]
- 0.0000021 mM for 6-[2'-[(dimethylamino)methyl]biphenyl-4-yl]-3-(iminomethyl)-1-(4-methoxyphenyl)-1,6-dihydro-7H-pyrazolo[4,3-d]pyrimidin-7-one; Homo sapiens [Fevig 2006]
- 0.0000022 mM for 6-[2'-(methylsulfonyl)biphenyl-4-yl]-1-[3-(5-oxo-4,5-dihydro-1H-1,2,4-triazol-3-yl)phenyl]-3-(trifluoromethyl)-1,4,5,6-tetrahydro-7H-pyrazolo[3,4-c]pyridin-7-one; Homo sapiens [Quan 2010]
- 0.0000022 mM for methyl 4'-(3-[[(6-chloronaphthalen-2-yl)sulfonyl](2-[[2-(dimethylamino)ethyl]amino]-2-oxoethyl)amino]-2-oxopiperidin-1-yl)-3'-fluorobiphenyl-2-sulfinate; Homo sapiens [Smallheer 2008]
- 0.0000022 mM for methyl 4'-(3-[[(6-chloronaphthalen-2-yl)sulfonyl]amino]-2-oxopiperidin-1-yl)-3'-fluorobiphenyl-2-sulfinate2; Homo sapiens [Smallheer 2008]
- 0.0000022 mM for RPR208815 (with respect to factor Xa); Homo sapiens [Maignan 2000]
- 0.0000023 mM for 3-(4-[5-[(2R,6S)-2,6-dimethylpiperidin-1-yl]pentyl]-3-oxo-3,4-dihydro-2H-1,4-benzothiazin-2-yl)-1-benzenecarboximidamide; Homo sapiens [Willardsen 2004]
- 0.0000023 mM for methyl 4'-(3-[[(6-chloronaphthalen-2-yl)sulfonyl](3-hydroxypropyl)amino]-2-oxopiperidin-1-yl)-3'-fluorobiphenyl-2-sulfinate; Homo sapiens [Smallheer 2008]
- 0.0000024 mM for 4-hydroxy-3-[2-oxo-3-(S)-(5-pyridin-3-yl-thiophene-2-sulfonylamino)-pyrrolidin-1-ylmethyl]-benzamidine (pH 7.5, 22°C); Homo sapiens [Chu 2000]
- 0.0000024 mM for 6-chloro-N-[1-(4-[2-[(dimethylamino)methyl]-1H-imidazol-1-yl]-2-fluorophenyl)-2-oxopiperidin-3-yl]naphthalene-2-sulfonamide; Homo sapiens [Smallheer 2008]
- 0.0000026 mM for 6-[2'-[(dimethylamino)methyl]biphenyl-4-yl]-1-(4-ethylphenyl)-3-(trifluoromethyl)-1,4,5,6-tetrahydro-7H-pyrazolo[3,4-c]pyridin-7-one; Homo sapiens [Pinto 2006]
- 0.0000027 mM for 1-[3-(aminomethyl)phenyl]-N-[2'-(aminosulfonyl)-[1,1'-biphenyl]-4-yl]-3-methyl-1H-pyrazole-5-carboxamide trifluoro acetic acid salt; Homo sapiens [Pinto 2001]
- 0.0000027 mM for 2-[6-[2'-[(dimethylamino)methyl]biphenyl-4-yl]-7-oxo-3-(trifluoromethyl)-4,5,6,7-tetrahydro-1H-pyrazolo[3,4-c]pyridin-1-yl]benzamide; Homo sapiens [Pinto 2006]
- 0.0000027 mM for methyl 4'-[3-([(6-chloronaphthalen-2-yl)sulfonyl][2-[(2-hydroxyethyl)(methyl)amino]-2-oxoethyl]amino)-2-oxopiperidin-1-yl]-3'-fluorobiphenyl-2-sulfinate; Homo sapiens [Smallheer 2008]
- 0.0000028 mM for 6-[2'-[(aminooxy)sulfinyl]biphenyl-4-yl]-1-(4-methoxyphenyl)-4-methyl-3-(trifluoromethyl)-1,6-dihydro-7H-pyrazolo[3,4-d]pyridazin-7-one; Homo sapiens [Fevig 2006]
- 0.0000028 mM for methyl 6-[2'-[(aminooxy)sulfinyl]biphenyl-4-yl]-1-(4-methoxyphenyl)-7-oxo-4,5,6,7-tetrahydro-1H-pyrazolo[4,3-d]pyrimidine-3-carboxylate; Homo sapiens [Fevig 2006]

Enzyme: EC 3.4.21.6: coagulation factor Xa.

References:
[Manithody 2002] Manithody, C.; Yang, L.; Rezaie, A.R. Role of basic residues of the autolysis loop in the catalytic function of factor Xa (2002), Biochemistry, 41, 6780-6788.
[Leadley 2001b] Leadley, R.J., Jr. Coagulation factor Xa inhibition: biological background and rationale (2001), Curr. Top. Med. Chem., 1, 151-159.
[Heran 2000] Heran, C.; Morgan, S.; Kasiewski, C.; Bostwick, J.; Bentley, R.; Klein, S.; Chu, V.; Brown, K.; Colussi, D.; Czekaj, M.; Perrone, M.; Leadley, R. Antithrombotic efficacy of RPR208566, a novel factor Xa inhibitor, in a rat model of carotid artery thrombosis (2000), Eur. J. Pharmacol., 389, 201-207.
[Maignan 2000] Maignan, S.; Guilloteau, J.P.; Pouzieux, S.; Choi-Sledeski, Y.M.; Becker, M.R.; Klein, S.I.; Ewing, W.R.; Pauls, H.W.; Spada, A.P.; Mikol, V. Crystal structures of human factor Xa complexed with potent inhibitors (2000), J. Med. Chem., 43, 3226-3232.
[Pinto 2001] Pinto, D.J.; Orwat, M.J.; Wang, S.; Fevig, J.M.; Quan, M.L.; Amparo, E.; Cacciola, J.; Rossi, K.A.; Alexander, R.S.; Smallwood, A.M.; Luettgen, J.M.; Liang, L.; Aungst, B.J.; Wright, M.R.; Knabb, R.M.; Wong, P.C.; Wexler, R.R.; Lam, P.Y. Discovery of 1-[3-(aminomethyl)phenyl]-N-3-fluoro-[2'-(methylsulfonyl)-[1,1'-biphenyl]-4 -yl]-3-(trifluoromethyl)-1H-pyrazole-5-carboxamide (DPC423), a highly potent, selective, and orally bioavailable inhibitor of blood coagulation factor Xa (2001), J. Med. Chem., 44, 566-578.
[Choi-Sledeski 2003] Choi-Sledeski, Y.M.; Kearney, R.; Poli, G.; Pauls, H.; Gardner, C.; Gong, Y.; Becker, M.; Davis, R.; Spada, A.; Liang, G.; Chu, V.; Brown, K.; Collussi, D.; Leadley, R.Jr.; Rebello, S.; Moxey, P.; Morgan, S.; Bentley, R.; Kasiewski, C.; Maignan, S.; Guilloteau, J.P.; Mikol, V. Discovery of an orally efficacious inhibitor of coagulation factor Xa which incorporates a neutral P1 ligand (2003), J. Med. Chem., 46, 681-684.
[Chu 2001] Chu, V.; Brown, K.; Colussi, D.; Gao, J.; Bostwick, J.; Kasiewski, C.; Bentley, R.; Morgan, S.; Guertin, K.; Pauls, H.W.; Gong, Y.; Zulli, A.; Perrone, M.H.; Dunwiddie, C.T.; Leadley, R.J. Pharmacological characterization of a novel factor Xa inhibitor, FXV673 (2001), Thromb. Res., 103, 309-324.
[Chu 2000] Chu, V.; Brown, K.; Colussi, D.; Choi, Y.M.; Green, D.; Pauls, H.W.; Spada, A.P.; Perrone, M.H.; Leadley, R.J.; Dunwiddie, C.T. In vitro characterization of a novel factor Xa inhibitor, RPR 130737 (2000), Thromb. Res., 99, 71-82.
[Gould 2005] Gould, W.R.; Cladera, E.; Harris, M.S.; Zhang, E.; Narasimhan, L.; Thorn, J.M.; Leadley, R.J. Co-crystal structure and inhibition of factor Xa by PD0313052 identifies structurally stabilized active site residues of factor Xa and prothrombinase (2005), Biochemistry, 44, 9280-9289.
[Willardsen 2004] Willardsen, J.A.; Dudley, D.A.; Cody, W.L.; Chi, L.; McClanahan, T.B.; Mertz, T.E.; Potoczak, R.E.; Narasimhan, L.S.; Holland, D.R.; Rapundalo, S.T.; Edmunds, J.J. Design, synthesis, and biological activity of potent and selective inhibitors of blood coagulation factor Xa (2004), J. Med. Chem., 47, 4089-4099.
[Fevig 2006] Fevig, J.M.; Cacciola, J.; Buriak, J.; Rossi, K.A.; Knabb, R.M.; Luettgen, J.M.; Wong, P.C.; Bai, S.A.; Wexler, R.R.; Lam, P.Y. Preparation of 1-(4-methoxyphenyl)-1H-pyrazolo[4,3-d]pyrimidin-7(6H)-ones as potent, selective and bioavailable inhibitors of coagulation factor Xa (2006), Bioorg. Med. Chem. Lett., 16, 3755-3760.
[Pinto 2006] Pinto, D.J.; Galemmo, R.A.; Quan, M.L.; Orwat, M.J.; Clark, C.; Li, R.; Wells, B.; Woerner, F.; Alexander, R.S.; Rossi, K.A.; Smallwood, A.; Wong, P.C.; Luettgen, J.M.; Rendina, A.R.; Knabb, R.M.; He, K.; Wexler, R.R.; Lam, P.Y. Discovery of potent, efficacious, and orally bioavailable inhibitors of blood coagulation factor Xa with neutral P1 moieties (2006), Bioorg. Med. Chem. Lett., 16, 5584-5589.
[Smallheer 2008] Smallheer, J.M.; Wang, S.; Laws, M.L.; Nakajima, S.; Hu, Z.; Han, W.; Jacobson, I.; Luettgen, J.M.; Rossi, K.A.; Rendina, A.R.; Knabb, R.M.; Wexler, R.R.; Lam, P.Y.; Quan, M.L. Sulfonamidolactam inhibitors of coagulation factor Xa (2008), Bioorg. Med. Chem. Lett., 18, 2428-2433.
[Qiao 2009] Qiao, J.X.; King, S.R.; He, K.; Wong, P.C.; Rendina, A.R.; Luettgen, J.M.; Xin, B.; Knabb, R.M.; Wexler, R.R.; Lam, P.Y. Highly efficacious factor Xa inhibitors containing alpha-substituted phenylcycloalkyl P4 moieties (2009), Bioorg. Med. Chem. Lett., 19, 462-468.
[Furugohri 2008] Furugohri, T.; Isobe, K.; Honda, Y.; Kamisato-Matsumoto, C.; Sugiyama, N.; Nagahara, T.; Morishima, Y.; Shibano, T. DU-176b, a potent and orally active factor Xa inhibitor: in vitro and in vivo pharmacological profiles (2008), J. Thromb. Haemost., 6, 1542-1549.
[Wong 2008b] Wong, P.C.; Crain, E.J.; Xin, B.; Wexler, R.R.; Lam, P.Y.; Pinto, D.J.; Luettgen, J.M.; Knabb, R.M. Apixaban, an oral, direct and highly selective factor Xa inhibitor: in vitro, antithrombotic and antihemostatic studies (2008), J. Thromb. Haemost., 6, 820-829.
[Quan 2010] Quan, M.L.; Pinto, D.J.; Rossi, K.A.; Sheriff, S.; Alexander, R.S.; Amparo, E.; Kish, K.; Knabb, R.M.; Luettgen, J.M.; Morin, P.; Smallwood, A.; Woerner, F.J.; Wexler, R.R. Phenyltriazolinones as potent factor Xa inhibitors (2010), Bioorg. Med. Chem. Lett., 20, 1373-1377.
[Young 2011] Young, R.J.; Adams, C.; Blows, M.; Brown, D.; Burns-Kurtis, C.L.; Chan, C.; Chaudry, L.; Convery, M.A.; Davies, D.E.; Exall, A.M.; Foster, G.; Harling, J.D.; Hortense, E.; Irvine, S.; Irving, W.R.; Jackson, S.; Kleanthous, S.; Pateman, A.J.; Patikis, A.N.; Roethka, T.J.; Senger, S.; Stelman, G.J.; Toomey, J.R. Structure and property based design of factor Xa inhibitors: pyrrolidin-2-ones with aminoindane and phenylpyrrolidine P4 motifs (2011), Bioorg. Med. Chem. Lett., 21, 1582-1587.
[Watson 2011] Watson, N.S.; Adams, C.; Belton, D.; Brown, D.; Burns-Kurtis, C.L.; Chaudry, L.; Chan, C.; Convery, M.A.; Davies, D.E.; Exall, A.M.; Harling, J.D.; Irvine, S.; Irving, W.R.; Kleanthous, S.; McLay, I.M.; Pateman, A.J.; Patikis, A.N.; Roethke, T.J.; Senger, S.; Stelman, G.J.; Toomey, J.R.; West, R.I.; Whittaker, C. The discovery of potent and long-acting oral factor Xa inhibitors with tetrahydroisoquinoline and benzazepine P4 motifs (2011), Bioorg. Med. Chem. Lett., 21, 1588-1592.
[Pinto 2010] Pinto, D.; Smallheer, J.; Cheney, D.; Knabb, R.; Wexler, R. Factor Xa inhibitors: Next-generation antithrombotic agents (2010), J. Med. Chem., 53, 6243-6274.
[Verhoef 2017] Verhoef, D.; Visscher, K.M.; Vosmeer, C.R.; Cheung, K.L.; Reitsma, P.H.; Geerke, D.P.; Bos, M.H.A. Engineered factor Xa variants retain procoagulant activity independent of direct factor Xa inhibitors (2017), Nat. Commun., 8, 528 .